Konduru2020 - Genome-scale metabolic reconstruction and in silico analysis of rice leaf blight pathogen, Xanthomonas oryzae (BioModels MODEL1912100001): Oxidative phosphorylation
Organism: Xanthomonas oryzae
9 reactions and 35 genes.

reaction | equation | compartment | EC | gene rule | PMID
Inorganic diphosphatase | H2O + Diphosphate => H+ + 2 Phosphate | cytosol or cell or cytosol | 3.6.1.1 | XOO0952 | -
PPAE | H2O [cytosol or cell or cytosol] + Diphosphate [cytosol or cell or cytosol] => H+ [extra-organism] + 2 Phosphate [cytosol or cell or cytosol] | several | 3.6.1.1 | XOO0955 | -
F1ATPASE | ADP [cytosol or cell or cytosol] + 4 H+ [extra-organism] + Phosphate [cytosol or cell or cytosol] <=> ATP [cytosol or cell or cytosol] + H2O [cytosol or cell or cytosol] + 3 H+ [cytosol or cell or cytosol] | several | 3.6.3.14 | (XOO0726 and XOO0727 and XOO0728 and XOO0729) or (XOO0730 and XOO0731 and XOO0732 and XOO0733) | -
NADH12 | 4 H+ [cytosol or cell or cytosol] + NADH [cytosol or cell or cytosol] + Ubiquinone-8 [cytosol or cell or cytosol] => 3 H+ [extra-organism] + NAD+ [cytosol or cell or cytosol] + Ubiquinol-8 [cytosol or cell or cytosol] | several | 1.6.5.3 | XOO3222 and XOO3223 and XOO3224 and XOO3225 and XOO3226 and XOO3227 and XOO3228 and XOO3229 and XOO3230 and XOO3232 and XOO3233 and XOO3234 and XOO3235 and XOO3236 | -
NADH dehydrogenase (ubiquinone-8 ) | H+ + NADH + Ubiquinone-8 => NAD+ + Ubiquinol-8 | cytosol or cell or cytosol | 1.6.5.3 | XOO3222 and XOO3223 and XOO3224 and XOO3225 and XOO3226 and XOO3227 and XOO3228 and XOO3229 and XOO3230 and XOO3232 and XOO3233 and XOO3234 and XOO3235 and XOO3236 | -
Polyphosphate kinase | ATP + Diphosphate <=> ADP + Inorganic triphosphate | cytosol or cell or cytosol | 2.7.4.1 | XOO3668 | -
QLMOUB8 | 4 H+ [cytosol or cell or cytosol] + O2 [cytosol or cell or cytosol] + 2 Ubiquinol-8 [cytosol or cell or cytosol] => 2 H2O [cytosol or cell or cytosol] + 4 H+ [extra-organism] + 2 Ubiquinone-8 [cytosol or cell or cytosol] | several | 1.10.3.10 | XOO1629 and XOO1630 and XOO1631 and XOO1632 | -
CYO1b | 2 Ferrocytochrome c [cytosol or cell or cytosol] + 4 H+ [cytosol or cell or cytosol] + 0.5 O2 [cytosol or cell or cytosol] => 2 Ferricytochrome c [cytosol or cell or cytosol] + H2O [cytosol or cell or cytosol] + 2 H+ [extra-organism] | several | 1.9.3.1 | XOO4137 and XOO4140 and XOO4141 | -
CYO1-KT | 2 Ferricytochrome c [cytosol or cell or cytosol] + Ubiquinol-8 [cytosol or cell or cytosol] => 2 Ferrocytochrome c [cytosol or cell or cytosol] + 2 H+ [extra-organism] + Ubiquinone-8 [cytosol or cell or cytosol] | several | 1.10.2.2 | XOO2760 and XOO2761 and XOO2762 | -

Genes: XOO0952, XOO0955, XOO4137, XOO4140, XOO4141, XOO0726, XOO0727, XOO0728, XOO0729, XOO0730, XOO0731, XOO0732, XOO0733, XOO2760, XOO2761, XOO2762, XOO3222, XOO3223, XOO3224, XOO3225, XOO3226, XOO3227, XOO3228, XOO3229, XOO3230, XOO3232, XOO3233, XOO3234, XOO3235, XOO3236, XOO3668, XOO1629, XOO1630, XOO1631, XOO1632